STX12 (Homo sapiens): relations recorded in PANTHER
Pathway Commons derived these pairs by rule from the database's reactions. Any PMIDs belong to those reactions, and may not test the pair.

STX12 catalyses a step that follows the step catalysed by DDC.
STX12 catalyses a step that precedes the step catalysed by COMT; MAOA; MAOB.